EZH2 (enhancer of zeste homolog 2 (Drosophila))
Signalling relations curated in SPIKE. Organism: Homo sapiens.

Member of: PRC2 (complex)
Upstream: mir-101 inhibits (-) EZH2 [Varambally 2008, PMID 19008416]
Upstream: E2F1 activates (+) EZH2 by transcription regulation. Generated from Curie catalysis cre946 and reaction (re946) [Calzone 2008, PMID 18319725] [Bracken 2003, PMID 14532106]
Upstream: mir-124a inhibits (-) EZH2 by translational regulation [Zheng 2011, PMID 21672940]
Upstream: mir-26a inhibits (-) EZH2 [Wong 2008, PMID 18281287]
Upstream: E2F4 inhibits (-) EZH2 by transcription regulation. Generated from Curie catalysis cre1121 and reaction () [Calzone 2008, PMID 18319725]
Upstream: E2F2 activates (+) EZH2 by transcription regulation. Generated from Curie catalysis cre1033 and reaction () [Calzone 2008, PMID 18319725] [Bracken 2003, PMID 14532106]
Upstream: E2F3 activates (+) EZH2 by transcription regulation. Generated from Curie catalysis cre1065 and reaction (re1065) [Bracken 2003, PMID 14532106] [Calzone 2008, PMID 18319725]
Downstream: EZH2 activates (+) the regulation of H3K27-met by H3K27-unmet by methylation, acting on H3K27-unmet [Shi 2007, PMID 17909537]
Downstream: EZH2 inhibits (-) H3 by methylation, acting on H3C7 [Cao 2004, PMID 15196462] [Allis 2007, PMID 18022353]
Downstream: EZH2 inhibits (-) BRCA1 by transcription regulation [Chi 2010, PMID 20574448]
Downstream: EZH2 inhibits (-) ADRB2 by transcription regulation [Chi 2010, PMID 20574448]
Downstream: EZH2 inhibits (-) CDKN1C by transcription regulation [Chi 2010, PMID 20574448]
Downstream: EZH2 inhibits (-) CDKN2A by transcription regulation [Chi 2010, PMID 20574448]
Downstream: EZH2 inhibits (-) CDKN2B by transcription regulation [Chi 2010, PMID 20574448]
Downstream: EZH2 inhibits (-) CDH1 by transcription regulation [Chi 2010, PMID 20574448]
Interacts with: PHF1 (IP) [PMID 16189514]; GTF3C1 (IP) [PMID 16169070]; HDAC1 (IP) [PMID 16189514]; DNMT3B (Y2H) [PMID 17145710]; PSMB6 (IP) [PMID 16169070]; ATP1A1 (IP) [PMID 16169070]; RARA (IP) [PMID 17560333]; PIN4 (IP) [PMID 16169070]; CCDC85B (Y2H) [PMID 16189514]; WSB2 (IP) [PMID 16169070]; DNMT3A (Y2H) [PMID 17145710]; SKIC8 (IP) [PMID 16169070]; RPN2 (IP) [PMID 16169070]; NINL (Y2H) [PMID 16169070]; PCYOX1 (Y2H) [PMID 11571280]; DNMT1 (Y2H) [PMID 16357870, 17145710]; VAV1 (IP) [PMID 16189514]; KLHDC2 (IP) [PMID 16169070]; POLA2 (IP) [PMID 16169070]; SMS (IP) [PMID 16169070]